Biosynthesis of domoic acid, isodomoic acid A, isodomoic acid B, prekainic acid and 2 more in Chondria armata

Organism: Chondria armata (NCBI taxon 860625)
Biosynthetic class: other; terpene
Locus: OK169902.1, positions 0-7903. Evidence linking the locus to the compound: Enzymatic assays
Annotation: completeness unknown, quality questionable.

Compounds
domoic acid: C15H21NO6, 311.3300 Da; class Monoterpenoid; moieties glutamate-derived; SMILES OC(C(C)/C=C/C=C([C@@]1([H])CN[C@H](C(O)=O)[C@H]1CC(O)=O)/C)=O; bioactivity: neurotoxic; structure evidence: NMR [doi:10.1073/pnas.2117407119]
isodomoic acid A: C15H21NO6, 311.3300 Da; class Monoterpenoid; SMILES OC(/C(C)=C/C/C=C([C@@]1([H])CN[C@H](C(O)=O)[C@H]1CC(O)=O)/C)=O; structure evidence: NMR [doi:10.1073/pnas.2117407119]
isodomoic acid B: C15H21NO6, 311.1369 Da; class Tryptophan-derived; moieties glutamate-derived alkaloid; SMILES O=C(/C(C)=C/C/C=C(C)/[C@@]1([H])CN[C@H](C(O)=O)[C@H]1CC(O)=O)O; bioactivity: neurotoxic; structure evidence: NMR [doi:10.1073/pnas.2117407119]
prekainic acid: also called prekainate, N-dimethylallyl-l-glutamic acid; C10H16NO4, 214.1079 Da; class Terpenoid-alkaloid; SMILES CC(=CC[NH2+][C@@H](CCC(=O)[O-])C(=O)[O-])C; structure evidence: MS/MS [doi:10.1073/pnas.2117407119]; database ids pubchem:145865137
7'-carboxyN-geranyl-L-glutamic acid: also called 7'-carboxy-L-NGG; class Terpenoid-alkaloid; SMILES O=C(/C(C)=C/CC/C(C)=C/CN[C@H](C(O)=O)CCC(O)=O)O; structure evidence: NMR [doi:10.1073/pnas.2117407119]
isodomoic acid C: C15H21NO6, 311.1369 Da; class Tryptophan-derived; moieties glutamate-derived; SMILES O=C(/C(C)=C/CCC([C@@]1([H])CN[C@H](C(O)=O)[C@H]1CC(O)=O)=C)O; bioactivity: neurotoxic; structure evidence: NMR [doi:10.1073/pnas.2117407119]; database ids pubchem:11301378

Genes, in cluster order
radA (UJI64970.1; 438 aa, - strand): N-prenyltransferase. predicted role: biosynthetic, additional
radC (UJI64971.1; 350 aa, - strand): kainoid synthase. predicted role: biosynthetic, additional; domains 2OG-FeII_Oxy
radD1 (UJI64972.1; 527 aa, + strand): RadD1. predicted role: biosynthetic, additional; domains p450

Enzyme order: RadA -> RadD -> RadC => isodomoic acid A [doi:10.1073/pnas.2117407119]

References: PMID 35110408, doi:10.1073/pnas.2117407119, PMID 1971709, doi:10.1016/j.toxicon.2008.10.005, PMID 17640694, doi:10.1016/j.neuropharm.2008.09.001